Reaction: eicosan-1-ol + NADP(+) = abieta-7,13-dien-18-al + NADPH
Not balanced or not checked.
Compounds:
- eicosan-1-ol (MNXM32770; chebi:75627), C20H42O, charge 0, SMILES CCCCCCCCCCCCCCCCCCCCO
- NADP(+) (MNXM5; chebi:58349), C21H25N7O17P3, charge -3, SMILES NC(=O)C1=CC=C[N+]([C@@H]2O[C@H](COP(=O)([O-])OP(=O)([O-])OC[C@H]3O[C@@H](N4C=NC5=C4N=CN=C5N)[C@H](OP(=O)([O-])[O-])[C@@H]3O)[C@@H](O)[C@H]2O)=C1
- abieta-7,13-dien-18-al (MNXM490943; chebi:29509), C20H30O, charge 0, SMILES CC(C)C1=CC2=CC[C@@H]3[C@](C)(CCC[C@@]3(C)C=O)[C@H]2CC1
- NADPH (MNXM738702; chebi:57783), C21H26N7O17P3, charge -4, SMILES NC(=O)C1=CN([C@@H]2O[C@H](COP(=O)([O-])OP(=O)([O-])OC[C@H]3O[C@@H](N4C=NC5=C4N=CN=C5N)[C@H](OP(=O)([O-])[O-])[C@@H]3O)[C@@H](O)[C@H]2O)C=CC1

The same reaction in each source database:
- ModelSEED: NADP + 1-eicosanol = NADPH + 11 H+ + Abietal

Names: alcohol dehydrogenase [NAD(P)+]; ALCOHOL-DEHYDROGENASE-NADP+-RXN.c.metaexp.CPD-7869_CPD-8693_NADP_NADPH; alcohol dehydrogenase [NAD(P)]; alcohol:NAD(P)+ oxidoreductase; aldehyde reductase (NADPH/NADH); retinal reductase; alcohol dehydrogenase [NAD(P)(+)]
EC numbers: 1.1.1.71 (alcohol dehydrogenase [NAD(P)(+)])
Source identifiers: ModelSEED rxn36105
MetaNetX MNXR181434
